# L10_leader regulon

Organism: Thermus aquaticus Y51MC23
Source: RegPrecise 3
Regulator type: RNA regulatory element
Size: 2 genes in 1 operons
Method: comparative genomics reconstruction; positions are relative to the first gene's start codon

Regulated operons:
- rplJ-rplL. Element: CAAAGACAGCGGGGG... at -115 (score 25.5). Genes: rplJ (TaqDRAFT_4672): LSU ribosomal protein L10p (P0); rplL (TaqDRAFT_4673): LSU ribosomal protein L7/L12 (P1/P2).

Biological process: Ribosome biogenesis
Regulator family: RF00557
Regulog: L10_leader - Deinococcus-Thermus
